Organism: Homo sapiens
Modification: ubiquitination

Substrates and sites (the sources may list a subunit or partner of the modifying enzyme):
1. DEK: Lys57 [SIGNOR; PMID 25278611]; Lys84 [SIGNOR; PMID 25278611]; Lys137 [SIGNOR; PMID 25278611]; Lys284 [SIGNOR; PMID 25278611]; Lys331 [SIGNOR; PMID 25278611]; Lys344 [SIGNOR; PMID 25278611]; Lys349 [SIGNOR; PMID 25278611]

Enzyme: CUL3
Protein name: Cullin-3